Acarbose
Caenorhabditis elegans, Comparative Toxicogenomics Database, MeSH D020909

Acarbose results in decreased activity of protein:
- aagr-2 (PMID 20349118)
